Organism: Mus musculus
Source: PhosphoSitePlus regulatory sites

Modified sites with a known effect (3):
- K3 ubiquitylation: _____MEkVQYLTRS | domain Phospholamban | function: ubiquitination | PMID 26966065
- S16 phosphorylation: RSAIRRAsTIEMPQQ | domain Phospholamban | function: activity, induced; protein degradation; molecular association, regulation; protein conformation | process: apoptosis, induced | protein binding: 14-3-3 sigma (induced); PPP1R3A (disrupted); 14-3-3 gamma (induced); ATP2A1 (induced) | PMID 11861420; 24244723; 26966065; 32716920; 32873725; 33019581
- T17 phosphorylation: SAIRRAStIEMPQQA | domain Phospholamban | function: activity, induced; molecular association, regulation | process: apoptosis, induced | protein binding: 14-3-3 beta (induced); 14-3-3 sigma (induced); 14-3-3 theta (induced); 14-3-3 zeta (induced); 14-3-3 epsilon (induced); 14-3-3 gamma (induced); 14-3-3 eta (induced) | note: induces cardiac fibrosis | PMID 11861420; 15276030; 21888910; 32873725; 33941260; 37558983; 37983238

Protein: Pln (phospholamban)
Protein type: Inhibitor; Membrane protein, integral
UniProt: P61014
